Organism: Homo sapiens
Source: UniProt keyword, keyword

Members (624):
AAAS, AAGAB, ABCB9, ABRA, ACAP1, ACTN4, ADAMTS9, AFM, AFTPH, AGAP1, AGAP2, AHCTF1, AKAP8, AKIRIN2, AKTIP, AMN, ANK2, ANKRD27, ANKRD50, AP1AR, AP1B1, AP1G1, AP1G2, AP1M1, AP1M2, AP1S1, AP1S2, AP1S3, AP2A1, AP2A2, AP2B1, AP2M1, AP2S1, AP3B1, AP3B2, AP3D1, AP3M1, AP3M2, AP3S1, AP3S2, AP4B1, AP4E1, AP4M1, AP4S1, AP5B1, AP5M1, AP5S1, AP5Z1, APBA1, APBA2
APBA3, APPBP2, ARCN1, ARF1, ARF3, ARF4, ARF5, ARF6, ARFGAP1, ARFGAP2, ARFGAP3, ARFGEF1, ARFGEF2, ARHGAP33, ARL17A, ARL3, ARL6, ARL8A, ARL8B, ARRB1, ARRB2, ASTN2, ATG10, ATG16L1, ATG16L2, ATG3, ATG4A, ATG4B, ATG4C, ATG4D, ATG7, ATP13A1, BBIP1, BBS1, BBS2, BBS4, BBS5, BBS7, BBS9, BCAP29, BCAP31, BET1, BET1L, BICD2, BLZF1, BTF3, C2CD5, CADPS, CADPS2, CCDC22
CCDC91, CCDC93, CD63, CEP290, CEP41, CETN2, CETN3, CHCHD4, CHMP1A, CHMP1B, CHMP2A, CHMP2B, CHMP3, CHMP4A, CHMP4B, CHMP4C, CHMP5, CHMP6, CHMP7, CHP1, CHP2, CNIH4, COG1, COG2, COG3, COG4, COG5, COG6, COG7, COG8, COMMD1, COPA, COPB1, COPB2, COPE, COPG1, COPG2, COPZ1, COPZ2, CORO7, CPLANE2, CSE1L, CTNS, CUBN, DAB2, DENND1A, DENND1B, DENND2A, DENND4C, DERL1
DGKD, DMBT1, DNAJC13, DNAJC14, DNAJC15, DNAJC19, DOP1A, DOP1B, DTX3L, DUOXA1, DUOXA2, ECT2, EHBP1, EHD1, EHD3, EIF4ENIF1, ENTR1, ENY2, EPS15, ERC1, EXOC1, EXOC2, EXOC3, EXOC4, EXOC5, EXOC6, EXOC6B, EXOC7, EXOC8, FCHSD2, FHIP1B, FMN2, FUZ, GABARAP, GABARAPL2, GBF1, GCC2, GGA1, GGA2, GGA3, GLE1, GOLGA2, GOLPH3, GOLT1A, GOLT1B, GOPC, GORASP1, GOSR1, GOSR2, GPM6B
GPR89A, GPR89B, GRIPAP1, HAP1, HEATR5B, HGS, HIKESHI, HOOK1, HOOK2, HOOK3, IER3IP1, IFT25, IFT27, IFT56, IPO11, IPO13, IPO4, IPO5, IPO7, IPO8, IPO9, ITSN1, JAGN1, JAKMIP1, KDELR1, KDELR2, KDELR3, KIF13A, KIF17, KIF18A, KIF20A, KLHL20, KPNA1, KPNA2, KPNA3, KPNA4, KPNA5, KPNA6, KPNA7, KPNB1, LCA5, LIN7A, LIN7B, LIN7C, LMAN1, LMAN2, LRSAM1, LSG1, LYST, MACIR
MAMDC4, MCFD2, MCM3AP, MCOLN2, MIA3, MICALL1, MON2, MTM1, MTX1, MTX2, MTX3, MVB12A, MVB12B, MVP, MX2, MYO1D, MYO5A, MYO5B, MYO6, NACA, NACA2, NACAD, NAPA, NAPB, NAPG, NASP, NBAS, NDC1, NECAP1, NECAP2, NMD3, NPIPA1, NSF, NUP107, NUP133, NUP153, NUP155, NUP160, NUP188, NUP205, NUP210, NUP214, NUP35, NUP37, NUP42, NUP43, NUP50, NUP54, NUP58, NUP62
NUP62CL, NUP85, NUP88, NUP93, NUP98, NUTF2, NXF1, NXT1, NXT2, PAM16, PARP11, PCID2, PDCD6IP, PEX1, PEX10, PEX12, PEX13, PEX14, PEX2, PEX26, PEX5, PEX7, PGAP1, PHAX, PIK3R1, PIK3R2, PITPNM1, PKDCC, PLEKHA8, PLEKHF2, PLEKHM1, POM121, POM121B, POM121C, PPID, PRAF2, PREB, PTPN23, RAB10, RAB11A, RAB11B, RAB11FIP1, RAB11FIP2, RAB11FIP5, RAB12, RAB13, RAB14, RAB15, RAB17, RAB18
RAB1A, RAB1B, RAB1C, RAB20, RAB21, RAB22A, RAB23, RAB24, RAB25, RAB26, RAB29, RAB2A, RAB2B, RAB33B, RAB34, RAB35, RAB36, RAB37, RAB38, RAB39A, RAB39B, RAB3A, RAB3B, RAB3C, RAB3D, RAB3IL1, RAB3IP, RAB4A, RAB4B, RAB5A, RAB5B, RAB5C, RAB6A, RAB6B, RAB7A, RAB7B, RAB8A, RAB8B, RAB9A, RAB9B, RABEP1, RABEP2, RABGAP1L, RABGEF1, RABIF, RAN, RANBP17, RANBP2, RANBP3, RANBP6
RANGRF, RBSN, RCN3, RHBDF1, RHBDF2, RHOB, RILP, RILPL1, RILPL2, RINL, RINT1, RP2, RPH3A, RRBP1, RUFY1, S100A13, SAR1A, SAR1B, SCAMP1, SCAMP2, SCAMP3, SCAMP4, SCAMP5, SCFD1, SCFD2, SDAD1, SEC13, SEC16A, SEC16B, SEC22A, SEC22B, SEC22C, SEC23A, SEC23B, SEC24A, SEC24B, SEC24C, SEC24D, SEC31A, SEC31B, SEC61A1, SEC61A2, SEC61B, SEC61G, SEC62, SEC63, SEH1L, SELENBP1, SENP2, SERP1
SFT2D1, SFT2D2, SFT2D3, SIL1, SLC15A1, SLC15A2, SLC15A3, SLC15A4, SLC15A5, SLC7A6OS, SNAP23, SNAP29, SNAP91, SNF8, SNX1, SNX10, SNX11, SNX12, SNX13, SNX14, SNX15, SNX16, SNX17, SNX18, SNX19, SNX2, SNX20, SNX21, SNX22, SNX24, SNX25, SNX27, SNX3, SNX30, SNX31, SNX32, SNX33, SNX4, SNX5, SNX6, SNX7, SNX8, SNX9, SPIRE1, SPIRE2, STAM, STAM2, STX10, STX11, STX12
STX16, STX18, STX6, STXBP1, STXBP2, STXBP3, STXBP5, STXBP5L, SURF4, SYNRG, SYS1, TAP1, TAP2, TBC1D17, TBC1D5, TESC, TGFBRAP1, TIMM10, TIMM10B, TIMM13, TIMM17A, TIMM17B, TIMM21, TIMM22, TIMM23, TIMM23B, TIMM29, TIMM44, TIMM50, TIMM8A, TIMM8B, TIMM9, TMED1, TMED10, TMED2, TMED3, TMED4, TMED5, TMED7, TMED9, TMEM115, TMEM9, TNKS, TNPO1, TNPO2, TNPO3, TOM1, TOM1L1, TOM1L2, TOMM20
TOMM22, TOMM40, TOMM40L, TOMM5, TOMM6, TOMM7, TPR, TRAM1, TRAM1L1, TRAM2, TRIM3, TSG101, TTC8, UBAP1, UNC119, UNC119B, USE1, USO1, VAMP3, VAMP7, VAMP8, VIPAS39, VPS11, VPS16, VPS18, VPS25, VPS26A, VPS26B, VPS28, VPS29, VPS33A, VPS33B, VPS35, VPS35L, VPS36, VPS37A, VPS37B, VPS37C, VPS37D, VPS39, VPS41, VPS45, VPS4A, VPS4B, VPS50, VPS51, VPS52, VPS53, VPS54, VPS8
VTA1, VTI1A, VTI1B, WASH2P, WASHC1, WASHC2A, WASHC2C, WASHC3, WASHC4, WASHC5, XBP1, XPO1, XPO4, XPO5, XPO6, XPO7, YIF1A, YIF1B, YIPF5, YKT6, ZFAND6, ZG16, ZMAT3, ZW10

Category: Protein transport